Reaction: 4-oxo-4-(pyridin-3-yl)butanal (MNXM10233) + methylamine (MNXM255) + H2O2 (MNXM732620) = O2 (MNXM735438) + pseudooxynicotine (MNXM97093) + H2O (WATER)
Mass and charge balanced.
Compounds:
- 4-oxo-4-(pyridin-3-yl)butanal (MNXM10233; chebi:66879), C9H9NO2, charge 0, SMILES O=CCCC(=O)C1=CN=CC=C1
- methylamine (MNXM255; chebi:59338), CH6N, charge 1, SMILES [H]C([H])([H])[N+]([H])([H])[H]
- H2O2 (MNXM732620; chebi:16240), H2O2, charge 0, SMILES [H]OO[H]
- O2 (MNXM735438; chebi:15379), O2, charge 0, SMILES O=O
- pseudooxynicotine (MNXM97093; chebi:66878), C10H15N2O, charge 1, SMILES C[NH2+]CCCC(=O)C1=CN=CC=C1
- H2O (WATER; mnx:WATER), H2O, charge 0, SMILES [H]O[H]

The same reaction in each source database:
- ModelSEED: H2O + O2 + 1-butanone, 4-(methylamino)-1-(3-pyridinyl)- = H2O2 + Methanamine + 4-Oxo-1-(3-pyridyl)-1-butanone

Names: pesudooxynicotine oxidase; 4-(methylamino)-1-(pyridin-3-yl)butan-1-one:oxygen oxidoreductase (methylamine releasing); RXN-13088.c
EC numbers: 1.4.3.-; 1.4.3.24 (Transferred entry: 1.4.2.3)
Source identifiers: ModelSEED rxn23373
MetaNetX MNXR196304
